Anti-tumor mechanism of combi-targeting molecule
Biological effects of novel “combi-targeting” molecule and its effect on DNA repair pathway in hormone-refractory prostate cancer. Youqiang Fang, et al. Am J Cancer Res. 2015;5(8):2387-2395. PMC4568774, F1

Possible Homo sapiens genes, matched automatically to the figure's text: TGFA, EGF, EGFR, RAF1, BAD, BAX, XRCC1, ERCC1
Possible Mus musculus genes, matched automatically to the figure's text: Tgfa, Egf, Egfr, ras, tk, Raf1, Bad, Bax, Xrcc1, Ercc1
